# The Animal Macoilin Regulator of Ion Channels (Macoilin) Family (TC 8.A.38)

Transporter Classification Database family. Class 8: Accessory Factors Involved in Transport; subclass 8.A: Auxiliary transport proteins.

Macoilins have four-five conserved N-terminal predicted TMSs and C-terminally coiled-coil regions. They are found throughout Eumetazoa but not in other organisms. Mutants for the single C. elegans macoilin, maco-1, exhibit a constellation of behavioral phenotypes, including defects in aggregation, O₂ responses, and swimming. MACO-1 protein is expressed broadly and specifically in the nervous system and localizes to the rough endoplasmic reticulum; it is excluded from dendrites and axons. Apart from subtle synapse defects, nervous system development appears wild-type in maco-1 mutants. However, maco-1 animals are resistant to the cholinesterase inhibitor aldicarb and sensitive to levamisole, suggesting pre-synaptic defects. Arellano-Carbajal et al. (2011) showed that macoilin is required to evoke Ca2+ transients, at least in some neurons: in maco-1 mutants the O₂-sensing neuron PQR is unable to generate a Ca2+ response to a rise in O₂. Pre-synaptic input is not necessary for PQR to respond to O₂, indicating that the response is mediated by cell-intrinsic sensory transduction and amplification. Disrupting the sodium leak channels NCA-1/NCA-2, or the N-,P/Q,R-type voltage-gated Ca2+ channels, also fails to disrupt Ca2+ responses in the PQR cell body to O₂ stimuli. By contrast, mutations in egl-19, which encodes the only Caenorhabditis elegans L-type voltage-gated Ca2+ channel α1 subunit, recapitulate the Ca2+ response defect seen in MACO-1 mutants. Thus, macoilin acts in the ER to regulate assembly or traffic of ion channels.